L-cysteine biosynthesis III (from L-homocysteine)

4 reactions in ModelSEED biochemistry, ordered through shared intermediates.

1. L-serine hydro-lyase (adding homocysteine; L-cystathionine-forming) (rxn15167): L-Serine + Homocysteine <=> H2O + L-Cystathionine. EC 4.2.1.22; dG'0 -6.2 +/- 0.7 kcal/mol (eQuilibrator)
2. L-cystathionine cysteine-lyase (rxn39917): L-Cystathionine <=> L-Cysteine + 2-Aminobut-2-enoate
3. unnamed reaction (rxn47659): 2-Aminobut-2-enoate => 2-iminobutanoate
4. unnamed reaction (rxn43798): NH3 + 2-Oxobutyrate => H2O + 2-iminobutanoate. EC 3.5.99.10

Classes: L-methionine Degradation; L-cysteine Biosynthesis; Proteinogenic Amino Acid Biosynthesis; Amino Acid Biosynthesis; Proteinogenic Amino Acid Degradation; Amino Acid Degradation; Degradation/Utilization/Assimilation

Contained in: superpathway of L-cysteine biosynthesis (mammalian); superpathway of L-methionine salvage and degradation